SynGO synapse annotation of Ctsd
GO-CAM causal activity model. Organism: Rattus norvegicus.
Rationale: Figure 3: Cathepsin D (CTSD / CatD) is localized to GABAergic presynaptic endosomes Figure 4, 5: cultured hippocampal neurons from Cathepsin D knockouts showed a reduction of HRP-labeled endocytic vesicles of small-to-medium size in GABAergic synapses and an increase in endosome-like vesicles. In contrast, glutamatergic SV remain grossly unaffected. Authors concluded; "Together, these data demonstrate that GABAergic presynaptic endosomal CatD is essential for processing and production of SV from ELV, thus contributing to SV recycling and biogenesis.". Experimental description: Sprague Dawley rats were used for the immunogold EM and immunocytochemistry experiments. Human and mice brain slices were used for the immunohistochemistry experiments.
Gene products: Ctsd

Annotated activities:
1. activity of Ctsd [cell-based assay, electron microscopy, knockout, super-resolution microscopy: PMID 31340140]
   part of: synaptic vesicle endosomal processing (occurs in GABA-ergic synapse (part of hippocampal formation)) [PMID 31340140]